Automatic matches of the figure's words to Mus musculus gene names (unchecked): Gen1, am, st

Caption: The crosstalk gene-differentially expressed pathway interaction network.
Paper: Shared Molecular Mechanisms between Alzheimer's Disease and Periodontitis Revealed by Transcriptomic Analysis. Jieqi Jin, et al. Biomed Res Int. 2021;2021:6633563. PMC8032519, F10
Pathway figure: Crosstalk gene-differentially expressed pathway interaction network
